Aldose Reductase Inhibition Prevents Metaplasia of Airway Epithelial Cells
Aldose Reductase Inhibition Prevents Metaplasia of Airway Epithelial Cells. Umesh C. S. Yadav, et al. PLoS One. 2010;5(12):e14440. PMC3010981, F1

Stimulation with Ragweed pollens, allergens, growth factors, or cytokines cause increased ROS production inside the cells. The ROS could oxidize membrane lipids to form lipid aldehydes such as 4-hydroxynonenal (HNE), which readily reacts with glutathione and form GS-conjugates such as GS-HNE. AR catalyzes the reduction of GS-HNE into GS-DHN. The latter is known to activate various downstream protein kinases such as PKC, PI3K and MAPK activating transcription factors NF-κB and AP-1 which transcribe various inflammatory markers, including IL-13 which in paracrine fashion induces more ROS formation. The GS-DHN could also phosphorylate JAK-1 and MAPK such as ERK1/2, eventually phosphorylating and activating STAT-6 which translocate to the nucleus and transcribe genes including mucin genes leading to goblet cell metaplasia. The continuously formed GSDHN may amplify the signaling loop by increased ROS production via PKC/NOX pathway. Inhibition of AR blocks the initial as well as the amplification loop and prevents ROS-induced pathological changes , .

Text mining of the figure suggests these Homo sapiens genes: STAT6, MUC5AC, MUC5B
Text mining of the figure suggests these Mus musculus genes: Stat6, Muc5ac, Muc5b
